Relations between molecules in a Homo sapiens pathway from HumanCyc.
Pathway Commons derived these pairs by rule from the database's reactions. Any PMIDs belong to those reactions, and may not test the pair.

calcium(2+) affects TGM1 [PMID 73346, 2461365, 6105840, 10196183, 10411887, 10510474 and 3 more].
CERS3 catalyses a step that precedes the step catalysed by SLC27A4 [PMID 15653672, 22038835].
SLC27A4 catalyses a step that precedes the step catalysed by CERS3 [PMID 15653672, 22038835].
L-glutaminyl-peptide is consumed under control of TGM1 [PMID 10196183, 10411887].
coenzyme A(4-) is consumed under control of SLC27A4 [PMID 9, 2009, 10518211, 12856180, 15653672, 16357361 and 4 more].
sphingoid base(1+) is consumed under control of CERS3 [PMID 22038835].
Each of ultra-long-chain fatty acyl-CoA(4-), sphingoid base(1+) is used to produce coenzyme A(4-).
L-glutaminyl-peptide is used to produce ammonium.
coenzyme A(4-) is used to produce adenosine 5'-monophosphate(2-) [PMID 3705620, 5862532, 7061490, 7061494, 10198260, 10434065 and 28 more].
CERS3 controls production of coenzyme A(4-) [PMID 16100120, 16793762, 18165233, 20502986, 20919646, 22038835 and 6 more].
SLC27A4 controls production of adenosine 5'-monophosphate(2-) [PMID 15653672].
TGM1 controls production of ammonium [PMID 10196183, 10411887].

Genes (3): CERS3, SLC27A4, TGM1
Small molecules (7): L-glutaminyl-peptide; adenosine 5'-monophosphate(2-); ammonium; calcium(2+); coenzyme A(4-); sphingoid base(1+); ultra-long-chain fatty acyl-CoA(4-)

Pathway: acylceramide biosynthesis and processing